PTGIR (prostaglandin I2 (prostacyclin) receptor (IP))
Signalling relations curated in SPIKE. Organism: Homo sapiens.

- Member of: Rhodopsin-alpha (family)
- Upstream: SPI1 regulates (effect not stated) PTGIR by transcription regulation [Turner 2009, PMID 19118563]